NCA2 (SGD:S000006359)
Organism: Saccharomyces cerevisiae S288C
Type: Gene Ontology causal activity model

Annotated activities:
- NCA2 acts in aerobic respiration [mutant phenotype: PMID 7723016]
- NCA2 acts in mRNA metabolic process [mutant phenotype: PMID 7723016]
- NCA2 has no recorded molecular function [no data found: GO_REF:0000015]
Other statements:
- NCA2 (located in mitochondrial outer membrane) [high throughput direct assay: PMID 16407407]
- NCA2 (located in mitochondrion) [high throughput direct assay: PMID 16823961]